Increase, Mutations in Critical Genes leads to Increase, Site of Contact Nasal Tumors
Key event relationship 894, AOP-Wiki
Upstream event: Increase, Mutations in Critical Genes
Downstream event: Increase, Site of Contact Nasal Tumors

Part of:
- Intracellular Acidification Induced Olfactory Epithelial Injury Leading to Site of Contact Nasal Tumors (AOP 136)